Regulon: T-box(Cys) regulon
Species: Geobacillus kaustophilus HTA426
Database: RegPrecise 3
Biological process: Amino acid metabolism
Effector: Cys-tRNA
Regulator family: RF00230
Regulog: T-box(Cys) - Bacillales
Regulator type: RNA regulatory element
Size: 2 genes in 1 operons
Method: comparative genomics reconstruction; positions are relative to the first gene's start codon

Regulated operons:
- cysE-cysS. Element: AAAAAGCGTTGACGA... at -295 (score 96). Genes: cysE (GK0084): Serine acetyltransferase (EC 2.3.1.30); cysS (GK0085): Cysteinyl-tRNA synthetase (EC 6.1.1.16).
